Pathway: sphingolipid metabolism
Organism: Bacteroides thetaiotaomicron (strain ATCC 29148 / DSM 2079 / JCM 5827 / CCUG 10774 / NCTC 10582 / VPI-5482 / E50)

Class: Lipid metabolism

Member: 3-ketodihydrosphingosine reductase, gene kdsr (BT_0972), UniProt Q8A945, EC 1.1.1.102
  3-oxosphinganine + NADPH + H(+) => sphinganine + NADP(+) [RHEA:22640] PMID:35667415
  Function: Catalyzes the reduction of 3'-oxosphinganine (3-ketodihydrosphingosine/KDS) to sphinganine (dihydrosphingosine/DHS), the second step of de novo sphingolipid biosynthesis.
  Evidence for the pathway: curator inference
Member: Serine palmitoyltransferase, gene spt (BT_0870), UniProt Q8A9E5, EC 2.3.1.50
  L-serine + hexadecanoyl-CoA + H(+) => 3-oxosphinganine + CO2 + CoA [RHEA:14761] PMID:35667415
  Cofactors: pyridoxal 5'-phosphate
  Function: Involved in de novo bacterial ceramide synthesis (PubMed:31071294, PubMed:32424203, PubMed:35080445, PubMed:35667415, PubMed:35725777). Catalyzes the condensation of L-serine with palmitoyl-CoA (hexadecanoyl-CoA) to produce 3-oxosphinganine (PubMed:35667415). Also capable of using alanine as substrate leading to the formation of 1-deoxysphinganine (1-deoxySa) (PubMed:31071294). Contributes to the levels of endogenous sphingolipids in its host (PubMed:31071294, PubMed:32424203).
  Evidence for the pathway: curator inference
